histamine biosynthesis

Organisms with evidence: Clostridium perfringens, Drosophila, Enterobacter aerogenes, Homo sapiens, Lactobacillus sp. 30A, Morganella morganii, Mus musculus, Oenococcus oeni, Pediococcus parvulus, Photobacterium damselae, Raoultella planticola, Rattus norvegicus, Staphylococcus capitis, Tetragenococcus muriaticus
Source: MetaCyc

Reactions in order:
1. L-histidine + H+ => histamine + CO2 (EC 4.1.1.22; HISTIDINE-DECARBOXYLASE-RXN)
   enzyme: histidine decarboxylase, gene not recorded (protein histidine decarboxylase cleavage product β chain + histidine decarboxylase cleavage product α chain); inhibited by histamine (competitive), 4-imidazoleacetate (competitive), 1H-imidazole (competitive), urocanate (competitive), imidazole propionate (competitive), pyridine (competitive), p-chloromercuribenzoate (noncompetitive), 1-methylimidazole (competitive), cyanate (noncompetitive), histidine methyl ester, 1-fluoro-2,4-dinitrobenzene
   enzyme: histidine decarboxylase [Homo sapiens], encoded by HDC (P19113)
   enzyme: histidine decarboxylase [Enterobacter aerogenes], encoded by hdc (P28577); cofactors: pyridoxal 5'-phosphate; inhibited by cyanoborohydride, L-dithiothreitol, hydrazine, carnosine, α-methylhistidine, α-fluoromethylhistidine (irreversible), histidine methyl ester
   enzyme: L-histidine decarboxylase, gene not recorded (protein L-histidine decarboxylase C-terminally truncated subunit); cofactors: pyridoxal 5'-phosphate; inhibited by α-fluoromethylhistidine
   enzyme: histidine decarboxylase [Rattus norvegicus], encoded by Hdc
   enzyme: histidine decarboxylase [Lactobacillus sp. 30A], encoded by hdcA

Genes (4): HDC, hdc, Hdc, hdcA

Identifier: PWY-6173
Pathway class: Amide, Amidine, Amine, and Polyamine Biosynthesis
Expected taxonomic range: Metazoa; Bacteria
References: PMID 15964650, 8096176, 9050235, 17887985, 12716972, 15173430, 2745463, 18377770, 2033044, 17220267, 12010554, 17982051, 18756395, 18065614, 15817789, 16364195, 8387991, 15612036, 16547811, 16648665, 12763012, 9790568, 10867060, 11243783, 12102747, 15583342

Summary:
General Background

histamine is a biologically active diamine with important roles in animals. In mammals it is involved in the immune response, gastric secretion, neurotransmission and cell growth. histamine metabolism includes its biosynthesis, degradation, storage, secretion and receptor interaction. Most current anti-histamine drugs interfere with cellular receptor interaction (reviewed in [PMID 15612036, 18377770]). The transport and compartmentalization of histamine in relevant cell types is an important area about which little is currently known [PMID 16648665]. In some mammalian cells, it has been suggested that histamine and polyamine metabolism may be interrelated (reviewed in [PMID 16364195]). See pathway histamine degradation.

The enzyme histidine decarboxylase is responsible for histamine biosynthesis from L-histidine. In humans, L-histidine is considered to be an essential amino acid that must be obtained in the diet, because the human genome lacks L-histidine biosynthetic enzymes [PMID 15173430, 10867060]. Histidine decarboxylase is of interest as a drug target [PMID 16547811] due to the role of histamine in pathological states such as inflammatory, neurological and neuroendocrine diseases, as well as osteoporosis and some neoplasias. However, the mammalian enzyme has not yet been fully structurally characterized due to its instability in purified preparations (reviewed in [PMID 15612036]). Histidine decarboxylase knockout mice have been constructed and studied, giving new insights into the role of histamine in physiological processes [PMID 12763012, 12716972, 17982051]. In Drosophila, histamine is a photoreceptor transmitter and a histidine decarboxylase homolog has been demonstrated by genetic studies [PMID 8096176].

In both Gram-negative and Gram-positive bacteria, strains of some species have been shown to produce inducible histidine decarboxylases. These enzymes are responsible for instances of histamine poisoning resulting from the toxic effects of ingesting spoiled food containing high levels of histamine (in [PMID 18756395]). Reports of histamine contamination in food, especially fish [PMID 17220267] and fermented food including wine [PMID 18065614], make this a significant economic issue, as well as a significant health risk (in [PMID 15964650]). As an aid in the assay of histamine in food and wine, a histamine dehydrogenase with high specificity for histamine as substrate has been characterized from Rhizobium sp. [PMID 15964650].

Physiologically, histidine decarboxylase is thought to have a role in metabolic energy generation and/or pH regulation of growth. In lactobacilli synthesis and secretion of histamine counters the lowering of pH by lactic acid that is produced during growth and allows denser cell growth ([PMID 8387991] and in [PMID 11243783]). In Lactobacillus buchneri the histidine decarboxylase gene cluster was found to contain four genes, one of which (hdcC) encodes a putative histidine/histamine antiporter [PMID 15817789].

About This Pathway

In animals, L-histidine can be taken up by membrane transporters in relevant cell types (reviewed in [PMID 9790568, 9050235] and converted to histamine by histidine decarboxylase. During inflammatory reactions, large amounts of histamine are released from effector cells (mast cells and basophils) where it is stored in intracellular granules. Mast cells and basophils contain the highest amounts of histamine and histidine decarboxylase, but other cell types also contain histidine decarboxylase and can release histamine immediately after its synthesis. The enzyme can be modulated by a variety of stimuli in vivo including allograft rejection, infection, inflammation and stimulation by lipopolysaccharide (in [PMID 17982051] and reviewed in [PMID 12102747]).

In mammals and some Gram-negative bacteria (for example Raoultella planticola, Enterobacter aerogenes, Morganella morganii) histidine decarboxylase is a pyridoxal 5'-phosphate-dependent enzyme [PMID 15583342]. However, some Gram-positive bacteria (for example Lactobacillus sp. 30A, Clostridium perfringens, Tetragenococcus muriaticus, Pediococcus parvulus, Staphylococcus capitis, Oenococcus oeni, Photobacterium damselae) have a histidine decarboxylase that is a pyruvoyl-containing enzyme with a different reaction mechanism [PMID 2745463, 12010554, 17887985, 18065614, 17220267]. The mammalian enzymes appear to undergo post-translational proteolysis to produce active forms. Reviewed in [PMID 15612036].
